MNXR133602: arginase

Reaction: urea + L-lysine = L-homoarginine + H2O
Mass and charge balanced.
Compounds:
- urea (MNXM117; chebi:16199), CH4N2O, charge 0, SMILES [H]N([H])C(=O)N([H])[H]
- L-lysine (MNXM1364268; chebi:32551), C6H15N2O2, charge 1, SMILES [NH3+]CCCC[C@H]([NH3+])C(=O)[O-]
- L-homoarginine (MNXM56604; chebi:143006), C7H17N4O2, charge 1, SMILES NC(=[NH2+])NCCCC[C@H]([NH3+])C(=O)[O-]
- H2O (WATER; mnx:WATER), H2O, charge 0, SMILES [H]O[H]
EC numbers: 3.5.3.1 (arginase)

The same reaction in each source database:
- SABIO-RK 7980: H2O + L-Homoarginine = L-Lysine + Urea
